Automatic matches of the figure's words to Homo sapiens gene names (unchecked): CDH1, LRP6, LRP5, DKK1, APC, CTNNB1, MYC, CCND1, MIR372

Caption: Canonical Wnt/β-catenin signaling depends on the control of β-catenin degradation and translocation to the nucleus to activate target genes transcription. Deregulation of microRNAs that control key signaling components of Wnt/β-catenin pathway is observed in thyroid cancer. NT, normal thyroid.
Paper: How does microRNA modulate Wnt/β-catenin signaling in thyroid oncogenesis?. Cesar Seigi Fuziwara, et al. Ann Transl Med. 2020 Mar;8(6):266. PMC7186644, F1
Pathway figure: Canonical Wnt/Beta-catenin signaling depends on the control of Beta-catenin degradation and translocation to the nucleus to activate target genes transcription
